MNXR193752: reaction in the MetaNetX namespace

Reaction: FADH2 (MNXM1105762) + 2 H(+) (MNXM1) + 2,2-dimethyl-2,3-dihydro-1-benzofuran-7-ol (MNXM34340) + O2 (MNXM735438) = FAD (MNXM1364149) + 4-hydroxycarbofuran phenol (MNXM487093) + H2O (WATER)
Mass and charge balanced.
Compounds:
- FADH2 (MNXM1105762; chebi:58307), C27H33N9O15P2, charge -2, SMILES CC1=CC2=C(C=C1C)N(C[C@H](O)[C@H](O)[C@H](O)COP(=O)([O-])OP(=O)([O-])OC[C@H]1O[C@@H](N3C=NC4=C3N=CN=C4N)[C@H](O)[C@@H]1O)C1=C(N2)C(=O)NC(=O)N1
- H(+) (MNXM1; mnx:PROTON), H, charge 1, SMILES [H+]
- 2,2-dimethyl-2,3-dihydro-1-benzofuran-7-ol (MNXM34340; chebi:38474), C10H12O2, charge 0, SMILES CC1(C)CC2=C(O1)C(O)=CC=C2
- O2 (MNXM735438; chebi:15379), O2, charge 0, SMILES O=O
- FAD (MNXM1364149; chebi:57692), C27H33N9O15P2, charge 0, SMILES CC1=CC2=C(C=C1C)N(C[C@H](O)[C@H](O)[C@H](O)COP(=O)(O)OP(=O)(O)OC[C@H]1O[C@@H](N3C=NC4=C3N=CN=C4N)[C@H](O)[C@@H]1O)C1=NC(=O)NC(=O)C1=N2
- 4-hydroxycarbofuran phenol (MNXM487093; metacycM:CPD-24215), C10H12O3, charge 0, SMILES CC1(C)CC2=C(O)C=CC(O)=C2O1
- H2O (WATER; mnx:WATER), H2O, charge 0, SMILES [H]O[H]

The same reaction in each source database:
- MetaCyc RXN-22231: carbofuran phenol + dioxygen + FADH2 => 4-hydroxycarbofuran phenol + H2O + FAD + H+
